A mathematical model

- SIRPA:SFTPA oligomer, SFTPD oligomer [plasma membrane] [plasma membrane]: symbol species_391109; Reactome R-HSA-391109; Reactome R-MMU-391109; Reactome R-RNO-391109; Reactome R-CFA-391109; Reactome R-BTA-391109; Reactome R-SSC-391109; Reactome R-GGA-391109. Derived from a Reactome Complex. Here is Reactomes nested structure for this complex: (3xP35247, 3xQ8IWL2, P78324, 3xQ8IWL1). Reactome uses a nested structure for complexes, which cannot be fully represented in SBML Level 3 Version 1 core
- CD47 [plasma membrane] [plasma membrane]: symbol species_197736; Reactome R-HSA-197736; Reactome R-MMU-197736; Reactome R-RNO-197736; Reactome R-CFA-197736; Reactome R-BTA-197736; Reactome R-SSC-197736; Reactome R-GGA-197736. Derived from a Reactome EntityWithAccessionedSequence. This is a protein
- Necl-1:Necl-2 trans heterodimer [cell junction] [cell junction]: symbol species_420587; Reactome R-HSA-420587; Reactome R-MMU-420587; Reactome R-RNO-420587; Reactome R-CFA-420587; Reactome R-BTA-420587; Reactome R-SSC-420587; Reactome R-DRE-420587; Reactome R-XTR-420587. Derived from a Reactome Complex. Here is Reactomes nested structure for this complex: (Q9BY67, Q8N126). Reactome uses a nested structure for complexes, which cannot be fully represented in SBML Level 3 Version 1 core
- MLLT4-2 [cytosol] [cytosol]: symbol species_418342; Reactome R-HSA-418342; Reactome R-MMU-418342; Reactome R-RNO-418342; Reactome R-CFA-418342; Reactome R-BTA-418342; Reactome R-SSC-418342; Reactome R-DRE-418342; Reactome R-XTR-418342. Derived from a Reactome EntityWithAccessionedSequence. This is a protein
- p-Y1158,Y1176,Y1193,Y1217-NPHS1:KIRREL:FYN [plasma membrane] [plasma membrane]: symbol species_374555; Reactome R-HSA-374555; Reactome R-MMU-374555; Reactome R-RNO-374555; Reactome R-CFA-374555; Reactome R-BTA-374555; Reactome R-SSC-374555; Reactome R-DRE-374555; Reactome R-GGA-374555. Derived from a Reactome Complex. Here is Reactomes nested structure for this complex: (2xO60500, Q96J84, P06241). Reactome uses a nested structure for complexes, which cannot be fully represented in SBML Level 3 Version 1 core
- p-Y429,Y453,Y470,Y496-SIRPA:PTPN6,PTPN11 [plasma membrane] [plasma membrane]: symbol species_391110; Reactome R-HSA-391110. Derived from a Reactome Complex. Here is Reactomes nested structure for this complex: (Q06124, P29350, P78324, Q08722). Reactome uses a nested structure for complexes, which cannot be fully represented in SBML Level 3 Version 1 core
- Laminin-332 [extracellular region] [extracellular region]: symbol species_216001; Reactome R-HSA-216001; Reactome R-MMU-216001; Reactome R-RNO-216001; Reactome R-CFA-216001; Reactome R-SSC-216001; Reactome R-DRE-216001; Reactome R-DME-216001; Reactome R-CEL-216001. Derived from a Reactome Complex. Here is Reactomes nested structure for this complex: (Q13753, Q13751, Q16787). Reactome uses a nested structure for complexes, which cannot be fully represented in SBML Level 3 Version 1 core
- JAM-A:PAR-aPKC complex [plasma membrane] [plasma membrane]: symbol species_420006; Reactome R-HSA-420006; Reactome R-MMU-420006; Reactome R-RNO-420006; Reactome R-CFA-420006; Reactome R-BTA-420006; Reactome R-SSC-420006; Reactome R-DRE-420006. Derived from a Reactome Complex. Here is Reactomes nested structure for this complex: (P41743, Q9Y624, Q8TEW0, Q9BYG5, Q9NPB6, Q9BYG4). Reactome uses a nested structure for complexes, which cannot be fully represented in SBML Level 3 Version 1 core
- Nectin-2 cis homodimer [plasma membrane] [plasma membrane]: symbol species_420575; Reactome R-HSA-420575; Reactome R-MMU-420575; Reactome R-RNO-420575; Reactome R-CFA-420575; Reactome R-BTA-420575; Reactome R-SSC-420575; Reactome R-XTR-420575. Derived from a Reactome Complex. Here is Reactomes nested structure for this complex: (2xQ92692). Reactome uses a nested structure for complexes, which cannot be fully represented in SBML Level 3 Version 1 core
- Podocin:p-Nephrin:Fyn:NEPH1 [plasma membrane] [plasma membrane]: symbol species_373691; Reactome R-HSA-373691; Reactome R-MMU-373691; Reactome R-RNO-373691; Reactome R-CFA-373691; Reactome R-BTA-373691; Reactome R-SSC-373691; Reactome R-DRE-373691; Reactome R-DME-373691. Derived from a Reactome Complex. Here is Reactomes nested structure for this complex: (2xO60500, Q9NP85, Q96J84, P06241). Reactome uses a nested structure for complexes, which cannot be fully represented in SBML Level 3 Version 1 core
- Cadherin:Catenin complex [plasma membrane] [plasma membrane]: symbol species_418976; Reactome R-HSA-418976; Reactome R-MMU-418976; Reactome R-RNO-418976; Reactome R-CFA-418976; Reactome R-BTA-418976; Reactome R-SSC-418976; Reactome R-DRE-418976; Reactome R-XTR-418976. Derived from a Reactome Complex. Here is Reactomes nested structure for this complex: (P19022, Q9ULB4, P22223, P55287, O60716, Q86UP0, P35222, P14923, Q12864, P55289, P35221, P55291, Q9Y6N8, P55290, P12830, Q9ULB5, P55286, Q13634, P55285, P55283, P33151). Reactome uses a nested structure for complexes, which cannot be fully represented in SBML Level 3 Version 1 core
- Nephrin dimer:CASK [plasma membrane] [plasma membrane]: symbol species_373681; Reactome R-HSA-373681. Derived from a Reactome Complex. Here is Reactomes nested structure for this complex: (2xO60500, Q96J84, O14936). Reactome uses a nested structure for complexes, which cannot be fully represented in SBML Level 3 Version 1 core
- Classic Cadherin [plasma membrane] [plasma membrane]: symbol species_418977; Reactome R-HSA-418977; Reactome R-MMU-418977; Reactome R-RNO-418977; Reactome R-CFA-418977; Reactome R-BTA-418977; Reactome R-SSC-418977; Reactome R-DRE-418977; Reactome R-XTR-418977. Derived from a Reactome DefinedSet. This is a list of alternative entities, any of which can perform the given function
- CD2AP [cytosol] [cytosol]: symbol species_373620; Reactome R-HSA-373620. Derived from a Reactome EntityWithAccessionedSequence. This is a protein
- Necl-1/Necl-2/Necl-3 trans homodimer [cell junction] [cell junction]: symbol species_420594; Reactome R-HSA-420594; Reactome R-MMU-420594; Reactome R-RNO-420594; Reactome R-CFA-420594; Reactome R-BTA-420594; Reactome R-SSC-420594; Reactome R-DRE-420594; Reactome R-XTR-420594. Derived from a Reactome Complex. Here is Reactomes nested structure for this complex: (4xQ8N3J6, 4xQ9BY67, 4xQ8N126). Reactome uses a nested structure for complexes, which cannot be fully represented in SBML Level 3 Version 1 core
- CASK [cytosol] [cytosol]: symbol species_373631; Reactome R-HSA-373631; Reactome R-MMU-9610535; Reactome R-RNO-373631; Reactome R-CFA-373631; Reactome R-BTA-373631; Reactome R-SSC-373631; Reactome R-DRE-373631; Reactome R-XTR-373631. Derived from a Reactome EntityWithAccessionedSequence. This is a protein
- CD151 [cytosol] [cytosol]: symbol species_446072; Reactome R-HSA-446072; Reactome R-MMU-446072; Reactome R-RNO-446072; Reactome R-CFA-446072; Reactome R-BTA-446072; Reactome R-SSC-446072; Reactome R-DRE-446072; Reactome R-XTR-446072. Derived from a Reactome EntityWithAccessionedSequence. This is a protein
- Integrin alpha 6:beta 4:Plectin:BP180:Laminin-322 complex [plasma membrane] [plasma membrane]: symbol species_445997; Reactome R-HSA-445997; Reactome R-MMU-445997; Reactome R-RNO-445997; Reactome R-CFA-445997; Reactome R-SSC-445997; Reactome R-DRE-445997; Reactome R-DME-445997; Reactome R-CEL-445997. Derived from a Reactome Complex. Here is Reactomes nested structure for this complex: (P23229, Q13753, Q9UMD9, P16144, Q15149, Q13751, Q16787). Reactome uses a nested structure for complexes, which cannot be fully represented in SBML Level 3 Version 1 core
- NCK1,NCK2 [cytosol] [cytosol]: symbol species_381949; Reactome R-HSA-381949; Reactome R-MMU-381949; Reactome R-RNO-381949; Reactome R-CFA-381949; Reactome R-BTA-381949; Reactome R-SSC-381949; Reactome R-DRE-381949; Reactome R-XTR-204885. Derived from a Reactome DefinedSet. This is a list of alternative entities, any of which can perform the given function
- SFTPA oligomer, SFTPD oligomer [extracellular region] [extracellular region]: symbol species_391108; Reactome R-HSA-391108; Reactome R-MMU-391108; Reactome R-RNO-391108; Reactome R-CFA-391108; Reactome R-BTA-391108; Reactome R-SSC-391108; Reactome R-DRE-391108; Reactome R-XTR-391108. Derived from a Reactome DefinedSet. This is a list of alternative entities, any of which can perform the given function
- ADP [cytosol] [cytosol]: symbol species_29370; CHEBI:456216; Reactome R-ALL-29370. Derived from a Reactome SimpleEntity. This is a small compound
- Trans-homophilic SDK1 dimer [plasma membrane] [plasma membrane]: symbol species_373699; Reactome R-HSA-373699; Reactome R-MMU-373699; Reactome R-CFA-373699; Reactome R-BTA-373699; Reactome R-SSC-373699; Reactome R-DRE-373699; Reactome R-GGA-373699. Derived from a Reactome Complex. Here is Reactomes nested structure for this complex: (2xQ7Z5N4). Reactome uses a nested structure for complexes, which cannot be fully represented in SBML Level 3 Version 1 core
- BP230:BP180:Plectin:integrin alpha 6 beta 4:Laminin 332 [plasma membrane] [plasma membrane]: symbol species_446010; Reactome R-HSA-446010; Reactome R-MMU-446010; Reactome R-RNO-446010; Reactome R-CFA-446010; Reactome R-SSC-446010; Reactome R-DRE-446010; Reactome R-DME-446010; Reactome R-CEL-446010. Derived from a Reactome Complex. Here is Reactomes nested structure for this complex: (P23229, Q13753, Q9UMD9, P16144, Q15149, Q13751, Q16787, Q03001). Reactome uses a nested structure for complexes, which cannot be fully represented in SBML Level 3 Version 1 core
- FBLIM1 [cytosol] [cytosol]: symbol species_430301; Reactome R-HSA-430301; Reactome R-MMU-430301; Reactome R-RNO-430301; Reactome R-CFA-430301; Reactome R-BTA-430301; Reactome R-SSC-430301; Reactome R-DRE-430301; Reactome R-XTR-430301. Derived from a Reactome EntityWithAccessionedSequence. This is a protein
- Nectin trans homodimer [cell junction] [cell junction]: symbol species_418972; Reactome R-HSA-418972; Reactome R-MMU-418972; Reactome R-RNO-418972; Reactome R-CFA-418972; Reactome R-BTA-418972; Reactome R-SSC-418972; Reactome R-DRE-418972; Reactome R-XTR-418972. Derived from a Reactome Complex. Here is Reactomes nested structure for this complex: (4xQ9NQS3, 4xQ96NY8, 4xQ92692, 4xQ15223). Reactome uses a nested structure for complexes, which cannot be fully represented in SBML Level 3 Version 1 core
- FYB [cytosol] [cytosol]: symbol species_390925; Reactome R-HSA-390925; Reactome R-MMU-390925; Reactome R-RNO-390925; Reactome R-CFA-390925; Reactome R-BTA-390925; Reactome R-SSC-390925; Reactome R-DRE-390925; Reactome R-XTR-390925. Derived from a Reactome EntityWithAccessionedSequence. This is a protein
- PVRL1 [plasma membrane] [plasma membrane]: symbol species_3008842; Reactome R-HSA-3008842; Reactome R-MMU-3008842; Reactome R-RNO-3008842; Reactome R-CFA-3008842; Reactome R-BTA-3008842; Reactome R-SSC-3008842; Reactome R-DRE-3008842; Reactome R-XTR-3008842. Derived from a Reactome EntityWithAccessionedSequence. This is a protein
- Cadherin trans-homodimer [cell junction] [cell junction]: symbol species_418999; Reactome R-HSA-418999; Reactome R-MMU-418999; Reactome R-RNO-418999; Reactome R-CFA-418999; Reactome R-BTA-418999; Reactome R-SSC-418999; Reactome R-DRE-418999; Reactome R-XTR-418999. Derived from a Reactome Complex. Here is Reactomes nested structure for this complex: (2xP19022, 2xQ9ULB4, 2xP22223, 2xP55287, 2xQ86UP0, 2xQ12864, 2xP55289, 2xP55291, 2xQ9Y6N8, 2xP55290, 2xP12830, 2xQ9ULB5, 2xP55286, 2xQ13634, 2xP55285, 2xP55283, 2xP33151). Reactome uses a nested structure for complexes, which cannot be fully represented in SBML Level 3 Version 1 core
- Nectin [plasma membrane] [plasma membrane]: symbol species_419017; Reactome R-HSA-419017; Reactome R-MMU-419017; Reactome R-RNO-419017; Reactome R-CFA-419017; Reactome R-BTA-419017; Reactome R-SSC-419017; Reactome R-DRE-419017; Reactome R-XTR-419017. Derived from a Reactome DefinedSet. This is a list of alternative entities, any of which can perform the given function
- RSU1 [cytosol] [cytosol]: symbol species_446297; Reactome R-HSA-446297; Reactome R-MMU-446297; Reactome R-RNO-446297; Reactome R-CFA-446297; Reactome R-SSC-446297; Reactome R-DRE-446297; Reactome R-GGA-446297; Reactome R-DME-446297. Derived from a Reactome EntityWithAccessionedSequence. This is a protein
- SDK2 [plasma membrane] [plasma membrane]: symbol species_3006484; Reactome R-HSA-3006484; Reactome R-MMU-3006484; Reactome R-RNO-3006484; Reactome R-CFA-3006484; Reactome R-BTA-3006484; Reactome R-DRE-3006484; Reactome R-XTR-3006484; Reactome R-GGA-3006484. Derived from a Reactome EntityWithAccessionedSequence. This is a protein
- COL17A1(1-1497) [plasma membrane] [plasma membrane]: symbol species_445994; Reactome R-HSA-445994; Reactome R-MMU-445994; Reactome R-RNO-445994; Reactome R-CFA-445994; Reactome R-BTA-445994; Reactome R-SSC-445994; Reactome R-DRE-445994; Reactome R-DRE-445994-2. Derived from a Reactome EntityWithAccessionedSequence. This is a protein
- Claudin [plasma membrane] [plasma membrane]: symbol species_419998; Reactome R-HSA-419998. Derived from a Reactome CandidateSet. A list of entities, one or more of which might perform the given function
- NEPH1:p-Nephrin:Fyn:NCK [plasma membrane] [plasma membrane]: symbol species_373677; Reactome R-HSA-373677; Reactome R-MMU-373677; Reactome R-RNO-373677; Reactome R-CFA-373677; Reactome R-BTA-373677; Reactome R-SSC-373677; Reactome R-DRE-373677; Reactome R-GGA-373677. Derived from a Reactome Complex. Here is Reactomes nested structure for this complex: (2xO60500, P16333, Q96J84, O43639, P06241). Reactome uses a nested structure for complexes, which cannot be fully represented in SBML Level 3 Version 1 core
- CD151:BP230:BP180:Plectin:Integrin alpha 6 beta 4: Laminin [plasma membrane] [plasma membrane]: symbol species_446066; Reactome R-HSA-446066; Reactome R-MMU-446066; Reactome R-RNO-446066; Reactome R-CFA-446066; Reactome R-SSC-446066; Reactome R-DRE-446066; Reactome R-DME-446066; Reactome R-CEL-446066. Derived from a Reactome Complex. Here is Reactomes nested structure for this complex: (P23229, Q13753, P48509, Q9UMD9, P16144, Q15149, Q13751, Q16787, Q03001). Reactome uses a nested structure for complexes, which cannot be fully represented in SBML Level 3 Version 1 core
- p-Y429,Y453,Y470,Y496-SIRPA:CD47:SKAP2 [plasma membrane] [plasma membrane]: symbol species_391118; Reactome R-HSA-391118; Reactome R-MMU-391118; Reactome R-RNO-391118; Reactome R-CFA-391118; Reactome R-BTA-391118; Reactome R-SSC-391118; Reactome R-GGA-391118. Derived from a Reactome Complex. Here is Reactomes nested structure for this complex: (O75563, P78324, Q08722). Reactome uses a nested structure for complexes, which cannot be fully represented in SBML Level 3 Version 1 core
- Trans-homophilic SDK2 dimer [plasma membrane] [plasma membrane]: symbol species_373698; Reactome R-HSA-373698; Reactome R-MMU-373698; Reactome R-RNO-373698; Reactome R-CFA-373698; Reactome R-BTA-373698; Reactome R-DRE-373698; Reactome R-XTR-373698; Reactome R-GGA-373698. Derived from a Reactome Complex. Here is Reactomes nested structure for this complex: (2xQ58EX2). Reactome uses a nested structure for complexes, which cannot be fully represented in SBML Level 3 Version 1 core
- Afadin:F-actin [cytosol] [cytosol]: symbol species_433726; Reactome R-HSA-433726; CHEBI:30616. Derived from a Reactome Complex. Here is Reactomes nested structure for this complex: (30616, P63261, P60709, P55196). Reactome uses a nested structure for complexes, which cannot be fully represented in SBML Level 3 Version 1 core
- PINCH-ILK-parvin complex [cytosol] [cytosol]: symbol species_432932; Reactome R-HSA-432932; Reactome R-MMU-432932; Reactome R-RNO-432932; Reactome R-CFA-432932; Reactome R-BTA-432932; Reactome R-SSC-432932; Reactome R-DRE-432932; Reactome R-XTR-432932. Derived from a Reactome Complex. Here is Reactomes nested structure for this complex: (Q7Z4I7, Q13418, Q9HBI1, P48059, Q9NVD7). Reactome uses a nested structure for complexes, which cannot be fully represented in SBML Level 3 Version 1 core
- NPHS1 dimer:KIRREL [plasma membrane] [plasma membrane]: symbol species_373679; Reactome R-HSA-373679; Reactome R-MMU-373679; Reactome R-RNO-373679; Reactome R-CFA-373679; Reactome R-BTA-373679; Reactome R-SSC-373679; Reactome R-DRE-373679; Reactome R-DME-373679. Derived from a Reactome Complex. Here is Reactomes nested structure for this complex: (2xO60500, Q96J84). Reactome uses a nested structure for complexes, which cannot be fully represented in SBML Level 3 Version 1 core
- Type II hemidesmosome [plasma membrane] [plasma membrane]: symbol species_446086; Reactome R-HSA-446086; Reactome R-MMU-446086; Reactome R-RNO-446086; Reactome R-SSC-446086; Reactome R-DRE-446086. Derived from a Reactome Complex. Here is Reactomes nested structure for this complex: (P23229, Q13753, P48509, Q9UMD9, P16144, Q15149, P13647, Q13751, P02533, Q16787, Q03001). Reactome uses a nested structure for complexes, which cannot be fully represented in SBML Level 3 Version 1 core
- NEPH1:p-Nephrin:Fyn:NCK:N-WASP [plasma membrane] [plasma membrane]: symbol species_532605; Reactome R-HSA-532605; Reactome R-CFA-532605; Reactome R-BTA-532605; Reactome R-SSC-532605; Reactome R-DRE-532605; Reactome R-GGA-532605; Reactome R-DME-532605. Derived from a Reactome Complex. Here is Reactomes nested structure for this complex: (2xO60500, P16333, Q96J84, O43639, O00401, P06241). Reactome uses a nested structure for complexes, which cannot be fully represented in SBML Level 3 Version 1 core
- Podocin oligomer [plasma membrane] [plasma membrane]: symbol species_451771; Reactome R-HSA-451771; Reactome R-MMU-451771; Reactome R-RNO-451771; Reactome R-CFA-451771; Reactome R-BTA-451771; Reactome R-SSC-451771; Reactome R-DRE-451771; Reactome R-DME-451771. Derived from a Reactome Polymer. Molecules that consist of an indeterminate number of repeated units. Includes complexes whose stoichiometry is variable or unknown. The repeated unit(s) is(are) identified in the repeatedUnit slot
- NPHS1 dimer:KIRREL2,KIRREL3 [plasma membrane] [plasma membrane]: symbol species_451719; Reactome R-HSA-451719; Reactome R-MMU-451719; Reactome R-RNO-451719; Reactome R-CFA-451719; Reactome R-BTA-451719; Reactome R-SSC-451719; Reactome R-DRE-451719; Reactome R-DME-451719. Derived from a Reactome Complex. Here is Reactomes nested structure for this complex: (2xO60500, Q6UWL6, Q8IZU9). Reactome uses a nested structure for complexes, which cannot be fully represented in SBML Level 3 Version 1 core
- PATJ [plasma membrane] [plasma membrane]: symbol species_420011; Reactome R-HSA-420011. Derived from a Reactome EntityWithAccessionedSequence. This is a protein
- MMP5:E pentamer [endoplasmic reticulum-Golgi intermediate compartment membrane] [endoplasmic reticulum-Golgi intermediate compartment membrane]: symbol species_9705682; Reactome R-HSA-9705682. Derived from a Reactome Complex. Here is Reactomes nested structure for this complex: (5xP0DTC4, Q8N3R9). Reactome uses a nested structure for complexes, which cannot be fully represented in SBML Level 3 Version 1 core
- adherens junction-associated proteins [cytosol] [cytosol]: symbol species_451386; Reactome R-HSA-451386. Derived from a Reactome DefinedSet. This is a list of alternative entities, any of which can perform the given function
- SIRP gamma:CD47 [plasma membrane] [plasma membrane]: symbol species_391166; Reactome R-HSA-391166; Reactome R-MMU-391166; Reactome R-RNO-391166; Reactome R-CFA-391166; Reactome R-BTA-391166; Reactome R-SSC-391166; Reactome R-GGA-391166. Derived from a Reactome Complex. Here is Reactomes nested structure for this complex: (Q9P1W8, Q08722). Reactome uses a nested structure for complexes, which cannot be fully represented in SBML Level 3 Version 1 core
- Rsu-1:Pinch1 complex [cytosol] [cytosol]: symbol species_446302; Reactome R-HSA-446302; Reactome R-MMU-446302; Reactome R-RNO-446302; Reactome R-CFA-446302; Reactome R-SSC-446302; Reactome R-DRE-446302; Reactome R-GGA-446302; Reactome R-DME-446302. Derived from a Reactome Complex. Here is Reactomes nested structure for this complex: (Q15404, P48059). Reactome uses a nested structure for complexes, which cannot be fully represented in SBML Level 3 Version 1 core
- Ca2+ [plasma membrane] [plasma membrane]: symbol species_140648; CHEBI:29108; Reactome R-ALL-140648. Derived from a Reactome SimpleEntity. This is a small compound
- PARVA [cytosol] [cytosol]: symbol species_432848; Reactome R-HSA-432848; Reactome R-MMU-432848; Reactome R-RNO-432848; Reactome R-CFA-432848; Reactome R-BTA-432848; Reactome R-SSC-432848; Reactome R-DRE-432848; Reactome R-XTR-432848. Derived from a Reactome EntityWithAccessionedSequence. This is a protein
- ITGB1 [plasma membrane] [plasma membrane]: symbol species_57596; Reactome R-HSA-57596; Reactome R-MMU-434908; Reactome R-RNO-57596; Reactome R-CFA-57596; Reactome R-BTA-57596; Reactome R-SSC-57596; Reactome R-DRE-57596; Reactome R-XTR-57596. Derived from a Reactome EntityWithAccessionedSequence. This is a protein
- VASP [cytosol] [cytosol]: symbol species_446323; Reactome R-HSA-446323; Reactome R-MMU-446323; Reactome R-RNO-446323; Reactome R-CFA-446323; Reactome R-SSC-446323; Reactome R-DRE-446323; Reactome R-XTR-446323; Reactome R-DME-446323. Derived from a Reactome EntityWithAccessionedSequence. This is a protein
- SRC-1, PTK2 [cytosol] [cytosol]: symbol species_548936; Reactome R-HSA-548936. Derived from a Reactome CandidateSet. A list of entities, one or more of which might perform the given function
- PVR [plasma membrane] [plasma membrane]: symbol species_420600; Reactome R-HSA-420600; Reactome R-MMU-420600; Reactome R-RNO-420600; Reactome R-CFA-420600; Reactome R-SSC-420600; Reactome R-DRE-420600. Derived from a Reactome EntityWithAccessionedSequence. This is a protein
- Nectin-2:PVRL3 transheterodimer [cell junction] [cell junction]: symbol species_420605; Reactome R-HSA-420605; Reactome R-MMU-420605; Reactome R-RNO-420605; Reactome R-CFA-420605; Reactome R-BTA-420605; Reactome R-SSC-420605; Reactome R-XTR-420605. Derived from a Reactome Complex. Here is Reactomes nested structure for this complex: (2xQ9NQS3, 2xQ92692). Reactome uses a nested structure for complexes, which cannot be fully represented in SBML Level 3 Version 1 core
- FYN [cytosol] [cytosol]: symbol species_200917; Reactome R-HSA-200917; Reactome R-MMU-420333; Reactome R-RNO-374400; Reactome R-CFA-200917; Reactome R-BTA-200917; Reactome R-SSC-200917; Reactome R-DRE-200917; Reactome R-XTR-200917. Derived from a Reactome EntityWithAccessionedSequence. This is a protein
- Nectin:afadin [plasma membrane] [plasma membrane]: symbol species_419013; Reactome R-HSA-419013; Reactome R-MMU-419013; Reactome R-RNO-419013; Reactome R-CFA-419013; Reactome R-BTA-419013; Reactome R-SSC-419013; Reactome R-DRE-419013; Reactome R-XTR-419013. Derived from a Reactome Complex. Here is Reactomes nested structure for this complex: (Q9NQS3, Q96NY8, Q92692, Q15223, P55196). Reactome uses a nested structure for complexes, which cannot be fully represented in SBML Level 3 Version 1 core
- Integrin alpha6:beta4:Plectin:BP180 complex [plasma membrane] [plasma membrane]: symbol species_445993; Reactome R-HSA-445993; Reactome R-MMU-445993; Reactome R-RNO-445993; Reactome R-CFA-445993; Reactome R-BTA-445993; Reactome R-SSC-445993; Reactome R-DRE-445993; Reactome R-XTR-445993. Derived from a Reactome Complex. Here is Reactomes nested structure for this complex: (P23229, P16144, Q9UMD9, Q15149). Reactome uses a nested structure for complexes, which cannot be fully represented in SBML Level 3 Version 1 core
- SIRPA:CD47 [plasma membrane] [plasma membrane]: symbol species_391111; Reactome R-HSA-391111; Reactome R-MMU-391111; Reactome R-RNO-391111; Reactome R-CFA-391111; Reactome R-BTA-391111; Reactome R-SSC-391111; Reactome R-GGA-391111. Derived from a Reactome Complex. Here is Reactomes nested structure for this complex: (P78324, Q08722). Reactome uses a nested structure for complexes, which cannot be fully represented in SBML Level 3 Version 1 core

This is Cell-Cell communication (SBML model, repository bioc/tidysbml).

Publication: PMID 16691243, PMID 20554646, PMID 17766183, PMID 18837673, PMID 1616050, PMID 12598678
Annotated as: Reactome R-HSA-1500931

Cell-to-Cell communication is crucial for multicellular organisms because it allows organisms to coordinate the activity of their cells. Some cell-to-cell communication requires direct cell-cell contacts mediated by receptors on their cell surfaces. Members of the immunoglobulin superfamily (IgSF) proteins are some of the cell surface receptors involved in cell-cell recognition, communication and many aspects of the axon guidance and synapse formation-the crucial processes during embryonal development (Rougon and Hobert 2003).Processes annotated here as aspects of cell junction organization mediate the formation and maintenance of adherens junctions, tight junctions, and gap junctions, as well as aspects of cellular interactions with extracellular matrix and hemidesmosome assembly. Nephrin protein family interactions are central to the formation of the slit diaphragm, a modified adherens junction. Interactions among members of the signal regulatory protein family are important for the regulation of migration and phagocytosis by myeloid cells. (part 2 of 4)